Glycogen degradation in Escherichia coli O8 (strain IAI1)

Class: Glycan degradation

Member: Glycogen debranching enzyme, gene glgX (ECIAI1_3577), UniProt B7M2J4, EC 3.2.1.196
  Hydrolysis of (1->6)-alpha-D-glucosidic linkages to branches with degrees of polymerization of three or four glucose residues in limit dextrin.
  Evidence for the pathway: by sequence model
